HCV dynamics and cellular gene expression in uPA-SCID chimeric mice with humanized livers during intravenous silibinin monotherapy
HCV dynamics and cellular gene expression in uPA-SCID chimeric mice with humanized livers during intravenous silibinin monotherapy. Swati DebRoy, et al. J Viral Hepat. ;23(9):708-717. PMC4974116, F3

IPA software uses pathway information to identify potential upstream regulators that could explain the observed pattern of gene expression. The blue square in (A) and circle in (B) indicate that inhibition of the predicted upstream regulator TNFα (A) and NFκB (B) could directly or indirectly result in inhibition (blue arrows and green shapes) or activation (orange arrows and red shapes) of the target genes shown.

Automatic matches of the figure's words to Homo sapiens gene names (unchecked): CXCL9, CXCL8, EFNA1, CXCL10, GBP1, CTSS, CCL20, BBC3, PHGDH, UBQLN2, TM4SF1, PSMB9, SOX9, RRM2, SOD2, SERPINB8, BAX, LCN2
